lorlatinib
Homo sapiens, Comparative Toxicogenomics Database, MeSH C000590786

Lorlatinib results in decreased activity of protein mutant form:
- ROS1 (PMID 25733882)

Interactions in context:
- lorlatinib results in decreased phosphorylation of and results in decreased activity of ALK protein (PMID 26144315)
- lorlatinib results in decreased phosphorylation of and results in decreased activity of ALK protein mutant form (PMID 26144315)
- lorlatinib inhibits the reaction [Rifampin results in increased activity of CYP3A4 protein] (PMID 34021354)
- lorlatinib binds to and results in decreased activity of ROS1 protein (PMID 25733882)
